Phaseic acid (cpd06600) in ModelSEED biochemistry

formula C15H19O5, charge -1, mass 279.0; SMILES CC(=C/C(=O)[O-])/C=C/[C@]1(O)[C@]2(C)CO[C@]1(C)CC(=O)C2; InChIKey IZGYIFFQBZWOLJ-HOJYMBPFSA-M

Synonyms: (-)-phaseic acid; PA; phaseate

KEGG C09707; MetaCyc CPD-7725

Formed in:
- 8'-Hydroxyabscisate => Phaseic acid (rxn07407)
- Dihydrophaseic acid => 2 H+ + Phaseic acid (rxn07408)
- Acceptor + (-)-dihydroxyphaseic acid <=> Phaseic acid + Donor-H2 (rxn24654, EC 1.1.1.-)